Kinetic measurements of one enzymatic reaction
Homo sapiens: aldehyde oxidase (EC 1.2.3.1), AOX1 (Q06278). Source: Metabolism of vitamin B-6 by human liver (PMID 6088736).
  forward direction; tissue liver; rate law Michaelis-Menten; pH 7, 37 °C; specific enz. activity 6.167e-12 ± 4e-12 mol s^-1 g^-1, concentration(Pyridoxal) 0 to 5e-05 M, Km(Pyridoxal) 1.3e-05 M, Vmax 4.683e-07 ± 3.3e-07 mol s^-1 g^-1

Reaction: H2O + O2 + Pyridoxal <-> O2.- + 4-Pyridoxate (SABIO-RK)
MetaNetX Reaction: MNXR132648